Reaction: D-alanine + a 2-oxo acid = pyruvate + a D-alpha-amino acid
Not balanced or not checked.
Compounds:
- D-alanine (MNXM1105731; chebi:57416), C3H7NO2, charge 0, SMILES C[C@@H]([NH3+])C(=O)[O-]
- a 2-oxo acid (named as in the source reaction)
- pyruvate (MNXM23; chebi:15361), C3H3O3, charge -1, SMILES CC(=O)C(=O)[O-]
- a D-alpha-amino acid (MNXM774; chebi:59871), C2H4NO2*, charge 0, SMILES [*][C@@H]([NH3+])C(=O)[O-]

The same reaction in each source database:
- KEGG: D-Amino acid + Pyruvate <=> 2-Oxo acid + D-Alanine

Names: D-alanine:2-oxo acid aminotransferase; D-amino-acid transaminase
EC numbers: 2.6.1.21 (D-amino-acid transaminase)
Source identifiers: KEGG R01344
MetaNetX MNXR147257
